Reaction: NAD+ + H2O + Pentanal <-> NADH + H+ + Pentanoate (SABIO-RK)

Equus caballus: aldehyde dehydrogenase (NAD+) (EC 1.2.1.3), ALDH2 (P12762). Source: Horse liver aldehyde dehydrogenase. Purification and characterization of two isozymes (PMID 1244351).
  Pentanal + NAD+ + H2O => Pentanoate + H+ + NADH; tissue liver; rate law Michaelis-Menten; recombinant; pH 7, 25 °C; Km(Pentanal) 1e-07 M, Vmax 2.383e-06 mol s^-1 g^-1, concentration(NAD+) 0.001 M, concentration(Pentanal) 0.001 M
Escherichia coli: aminobutyraldehyde dehydrogenase (EC 1.2.1.19), patD (P77674). Source: Crystal structure and kinetics identify Escherichia coli YdcW gene product as a medium-chain aldehyde dehydrogenase (PMID 15381418).
  Pentanal + NAD+ + H2O => Pentanoate + H+ + NADH; recombinant; pH 7.7, 22 °C; concentration(NAD+) 0.0005 M, concentration(Pentanal) 0 to 0.1 M, Vmax/Km(Pentanal) 2333 M^-1 s^-1, Km(Pentanal) 0.0002 ± 3e-05 M, concentration(unknown compound) 5e-07 to 1e-06 M, Vmax 0.4667 ± 0.03 s^-1
  Pentanal + H2O + NAD+ => H+ + Pentanoate + NADH; recombinant; pH 7.7, 22 °C; concentration(unknown compound) 5e-07 to 1e-06 M, Vmax 0.2167 ± 0.001667 s^-1, concentration(NAD+) 0.0005 M, concentration(Pentanal) 0 to 0.1 M, Km(Pentanal) 0.0002 ± 0.0001 M
  Pentanal + H2O + NAD+ => H+ + NADH + Pentanoate; recombinant; pH 7.7, 22 °C; concentration(unknown compound) 5e-07 to 1e-06 M, Vmax 0.2083 ± 0.005 s^-1, concentration(Pentanal) 0 to 0.1 M, concentration(NAD+) 0.0005 M, Km(Pentanal) 0.0001 ± 2e-05 M
  Pentanal + NAD+ + H2O => Pentanoate + H+ + NADH; recombinant; pH 7.7, 22 °C; concentration(Pentanal) 0.005 M, Km(NAD+) 1.2e-05 ± 2e-06 M, concentration(unknown compound) 5e-07 to 1e-06 M, Vmax 0.1417 ± 0.001667 s^-1, concentration(NAD+) 0 to 0.001 M
Homo sapiens: aldehyde dehydrogenase (NAD+) (EC 1.2.1.3). Source: Kinetics and Specificity of Human Liver Aldehyde Dehydrogenases toward Aliphatic, Aromatic, and Fused Polycyclic Aldehydes (PMID 8605195).
  Pentanal + NAD+ + H2O => NADH + Pentanoate + H+; tissue liver; pH 9.5, 25 °C; Km(Pentanal) 1.6e-07 ± 3e-08 M, kcat 8.167 ± 0.1833 s^-1
Homo sapiens: aldehyde dehydrogenase (NAD+) (EC 1.2.1.3), ALDH1A1 (P00352). Source: Human aldehyde dehydrogenase. Activity with aldehyde metabolites of monoamines, diamines, and polyamines (PMID 2071588).
  NAD+ + Pentanal + H2O => Pentanoate + H+ + NADH; tissue liver; rate law Michaelis-Menten; pH 7, 25 °C; Km(Pentanal) 0 to 5e-07 M, concentration(NAD+) 0.0005 M, kcat 4.833e-06 mol s^-1 g^-1
Homo sapiens: aldehyde dehydrogenase (NAD+) (EC 1.2.1.3), ALDH2 (P05091). Source: Human aldehyde dehydrogenase. Activity with aldehyde metabolites of monoamines, diamines, and polyamines (PMID 2071588).
  Pentanal + H2O + NAD+ => NADH + H+ + Pentanoate; tissue liver; rate law Michaelis-Menten; pH 7, 25 °C; Km(Pentanal) 0 to 5e-07 M, concentration(NAD+) 0.0005 M, kcat 6.167e-06 mol s^-1 g^-1
Homo sapiens: aldehyde dehydrogenase (NAD+) (EC 1.2.1.3), ALDH2 (P05091). Source: Kinetics and Specificity of Human Liver Aldehyde Dehydrogenases toward Aliphatic, Aromatic, and Fused Polycyclic Aldehydes (PMID 8605195).
  Pentanal + NAD+ + H2O => NADH + H+ + Pentanoate; tissue liver; pH 9.5, 25 °C; kcat 22.83 ± 1 s^-1, Km(Pentanal) 3.4e-08 ± 2e-09 M
Homo sapiens: aldehyde dehydrogenase (NAD+) (EC 1.2.1.3), ALDH9A1 (P49189). Source: Molecular and biochemical characterization of rat gamma-trimethylaminobutyraldehyde dehydrogenase and evidence for the involvement of human aldehyde dehydrogenase 9 in carnitine biosynthesis (PMID 10702312).
  NAD+ + H2O + Pentanal => NADH + H+ + Pentanoate; tissue liver; rate law Michaelis-Menten; recombinant; pH 9, 37 °C; concentration(NAD+) 0.0005 M, Km(Pentanal) 1e-05 M
Homo sapiens: aldehyde dehydrogenase (NAD+) (EC 1.2.1.3), ALDH9A1 (P49189). Source: Human aldehyde dehydrogenase. Activity with aldehyde metabolites of monoamines, diamines, and polyamines (PMID 2071588).
  H2O + Pentanal + NAD+ => Pentanoate + NADH + H+; tissue liver; rate law Michaelis-Menten; pH 7, 25 °C; Km(Pentanal) 1.4e-06 ± 3e-07 M, kcat 6.167e-06 ± 1.667e-06 mol s^-1 g^-1, kcat/Km(Pentanal) 4.333 l g^-1 s^-1, concentration(NAD+) 0.0005 M
Homo sapiens: aldehyde dehydrogenase (NAD+) (EC 1.2.1.3), ALDH9A1 (P49189). Source: Kinetic and structural analysis of human ALDH9A1 (PMID 30914451).
  H2O + NAD+ + Pentanal => H+ + Pentanoate + NADH; rate law Michaelis-Menten; recombinant; 30 °C; concentration(Pentanal) 0 to 0.001 M, Vmax 3.6e-06 ± 1e-07 mol s^-1 g^-1, Km(Pentanal) 3.5e-05 ± 5e-06 M, concentration(NAD+) 0.001 M
Rattus norvegicus: aldehyde dehydrogenase (NAD+) (EC 1.2.1.3).
  H2O + Pentanal + NAD+ => H+ + Pentanoate + NADH; rate law Michaelis-Menten; pH 9, 37 °C; Km(Pentanal) 1e-05 M, concentration(NAD+) 0.0005 M
  Pentanal + NAD+ + H2O => NADH + H+ + Pentanoate; rate law Michaelis-Menten; recombinant; pH 9, 37 °C; concentration(NAD+) 0.0005 M, Km(Pentanal) 1.1e-05 M